Pathway: peptidoglycan biosynthesis
Organism: Chloroflexus aurantiacus (strain ATCC 29364 / DSM 637 / Y-400-fl)

Class: Cell wall biogenesis

Member: Phospho-N-acetylmuramoyl-pentapeptide-transferase, gene mraY (Chy400_0823), UniProt B9LKJ6, EC 2.7.8.13
  UDP-N-acetyl-alpha-D-muramoyl-L-alanyl-gamma-D-glutamyl-meso-2,6-diaminopimeloyl-D-alanyl-D-alanine + di-trans,octa-cis-undecaprenyl phosphate = di-trans,octa-cis-undecaprenyl diphospho-N-acetyl-alpha-D-muramoyl-L-alanyl-D-glutamyl-meso-2,6-diaminopimeloyl-D-alanyl-D-alanine + UMP [RHEA:28386]
  Cofactors: Mg(2+)
  Location: Cell membrane; Multi-pass membrane protein
  Evidence for the pathway: by sequence model
Member: UDP-N-acetylenolpyruvoylglucosamine reductase, gene murB (Chy400_0816), UniProt B9LKI9, EC 1.3.1.98
  UDP-N-acetyl-alpha-D-muramate + NADP(+) = UDP-N-acetyl-3-O-(1-carboxyvinyl)-alpha-D-glucosamine + NADPH + H(+) [RHEA:12248]
  Cofactors: FAD
  Location: Cytoplasm
  Evidence for the pathway: by sequence model
